Regulator: AHCTF1 (AT-hook containing transcription factor 1)
Species: Homo sapiens
Database: CollecTRI2
Regulator class: DNA-binding transcription factor
Content: signed links from curated resources and from text mining of abstracts (ExTRI2); counts in brackets are statements of an increase or a decrease

Activated targets (3):
- CETN2 (centrin 2): ExTRI2; PMID 18172010
- MYC (MYC proto-oncogene, bHLH transcription factor): ExTRI2 (2 up, 0 down); PMID 31784729, 32948851
- NPC1 (NPC intracellular cholesterol transporter 1): ExTRI2; PMID 34874453

Targets with no sign in the literature, given a positive sign by the database's default rules (3):
- RGPD2 (RANBP2 like and GRIP domain containing 2): ExTRI2; PMID 36648336
- AGFG2 (ArfGAP with FG repeats 2): ExTRI2; PMID 23499022
- LBR (lamin B receptor): ExTRI2; PMID 27852830
